MNXR205456: reaction in the MetaNetX namespace

Reaction: (S)-carnitine (MNXM1105736) [side 1] + Lignoceryl carnitine (MNXM8842) [side 2] = (S)-carnitine (MNXM1105736) [side 2] + Lignoceryl carnitine (MNXM8842) [side 1]
Mass and charge balanced. Transport between compartments.
Compounds:
- (S)-carnitine (MNXM1105736; chebi:11060), C7H15NO3, charge 0, SMILES C[N+](C)(C)C[C@@H](O)CC(=O)[O-]
- Lignoceryl carnitine (MNXM8842; biggM:lgnccrn), C31H64NO3, charge 1, SMILES CCCCCCCCCCCCCCCCCCCCCCCCO[C@H](CC(=O)O)C[N+](C)(C)C

The same reaction in each source database:
- VMH HMR_2910: L-Carnitine [cytosol] + lignoceryl carnitine [endoplasmic reticulum] => L-Carnitine [endoplasmic reticulum] + lignoceryl carnitine [cytosol]
